MNXR154770: Transport of AsnPheAsp, Extracellular

Reaction: PMF (MNXM01) [side 1] + Asparaginyl-Phenylalanyl-Aspartate (MNXM744641) [side 1] = PMF (MNXM01) [side 2] + Asparaginyl-Phenylalanyl-Aspartate (MNXM744641) [side 2]
Mass and charge balanced. Transport between compartments.

The same reaction in each source database:
- BiGG ASNPHEASPt (Transport of AsnPheAsp, Extracellular): H+ [cytosol] + Asparaginyl-Phenylalanyl-Aspartate [cytosol] = H+ [extracellular] + Asparaginyl-Phenylalanyl-Aspartate [extracellular]
- VMH ASNPHEASPt: h [extracellular] + Asparaginyl-Phenylalanyl-Aspartate [extracellular] => h [cytosol] + Asparaginyl-Phenylalanyl-Aspartate [cytosol]
